PAPSS2 (HGNC:8604)
Organism: Homo sapiens
Type: Gene Ontology causal activity model

Other statements:
- PAPSS2 (located in cytosol) [direct assay: PMID 10657990]
- PAPSS2 (located in nucleus) [genetic interaction: PMID 10657990]

Gene products: PAPSS2